EC 6.4.1.2: acetyl-CoA carboxylase (BRENDA) (part 3 of 18)
Reaction: ATP + acetyl-CoA + HCO3- = ADP + phosphate + malonyl-CoA

Substrates and products:
- neither succinyl-CoA, palmitoyl-CoA, acetate (plus 0.5 mM CoASH), propionate (plus 0.5 mM CoASH), nor pyruvate is carboxylated by the enzyme; Acidianus brierleyi [Chuakrut 2003a, Chuakrut 2003b]
- structure-activity relationship, overview; Mus musculus [Shinde 2008]
- ATP + acetodethio-CoA + HCO3- -> ?; Rattus norvegicus [Tanabe 1981]
- ATP + acetyl-CoA + HCO3- + H+ => ADP + phosphate + malonyl-CoA; Homo sapiens [Kaushik 2009]
- ATP + acetyl-CoA + HCO3- -> ? (n-butyryl-CoA (0.5 mM) is carboxylated at 4.6% compared to carboxylation of acetyl-CoA or propionyl-CoA); Acidianus brierleyi [Chuakrut 2003a]
- ATP + acetyl-CoA + HCO3- -> ADP + malonyl-CoA + phosphate; Ustilago maydis, Saccharomyces cerevisiae, Saccharomyces cerevisiae X2180-1A, Escherichia coli, Staphylococcus aureus, Bacillus subtilis, Rattus norvegicus, Escherichia coli MG1655, Solanum tuberosum, Homo sapiens, Trypanosoma brucei, Arabidopsis thaliana [Weatherly 2004, Hoja 2004, James 2004, Freiberg 2004, Klaus 2004, Chonan 2011, Bengtsson 2011, Keil 2010, Spencer 2011, Vigueira 2011, Li 2011, Bourrellier 2010]
- ATP + acetyl-CoA + HCO3- -> ADP + malonyl-CoA + phosphate (the enzyme exhibits malonyl-CoA carboxylase and biotin carboxylase activity); Escherichia coli, Triticum aestivum, Pisum sativum, Nicotiana tabacum, Arabidopsis thaliana, Brassica napus, Oryza sativa [Sasaki 2004]
- ATP + acetyl-CoA + HCO3- -> ADP + malonyl-CoA + phosphate (the two-step reaction includes two catalytic activities at two catalytic sites: the biotin carboxylase and the carboxyltransferase); Gallus gallus, Drosophila melanogaster, Escherichia coli, Saccharomyces cerevisiae, Ovis aries, Caenorhabditis elegans, Ciona intestinalis, Danio rerio, Caenorhabditis briggsae, Takifugu rubripes, Homo sapiens, Rattus norvegicus, Mus musculus, Caenorhabditis elegans W09B6, Hordeum vulgare, Arabidopsis thaliana, Schizosaccharomyces pombe, Streptomyces coelicolor, Oryza sativa, Toxoplasma gondii [Barber 2005, Tong 2005]
- ATP + acetyl-CoA + HCO3- -> ADP + malonyl-CoA + phosphate (the two-step reaction includes two catalytic activities at two catalytic sites: the biotin carboxylase and the carboxyltransferase, regulation of enzyme activity); Escherichia coli [Tong 2005]
- ATP + acetyl-CoA + HCO3- -> ADP + malonyl-CoA + phosphate (wild-type enzyme, transcarboxylation between biotin and acetyl-CoA is catalyzed by the core catalytic beta-subunit); Streptomyces coelicolor [Diacovich 2004]
- ATP + acetyl-CoA + HCO3- -> ADP + phosphate + malonyl-CoA; Escherichia coli, Arabidopsis sp., Acidianus brierleyi, Rattus norvegicus, Triticum aestivum, Hordeum vulgare, Zea mays, Petroselinum crispum, Brassica napus, Ricinus communis, Persea americana, Glycine max, Anser anser, Yarrowia lipolytica, Saccharomyces cerevisiae, Oryctolagus cuniculus, Gallus gallus, Lactiplantibacillus plantarum, Bos taurus, Pigeon, Mycolicibacterium phlei, Mycobacterium avium, Bacillus cereus, Corynebacterium glutamicum, Pseudomonas citronellolis, Spinacia oleracea, Arabidopsis thaliana, Pisum sativum, Lolium multiflorum, Cyclotella cryptica, Medicago sativa, Canis lupus familiaris, Mesocricetus auratus, Macaca mulatta, Euglena gracilis, Mammalia, Homo sapiens, Pseudomonas sp., Metazoa, Anabaena sp., Ustilago maydis, Nicotiana tabacum, Ovis aries, Rattus norvegicus Sprague-Dawley, Alopecurus myosuroides, Festuca rubra, Dicentrarchus labrax, Chloroflexus aurantiacus, Metallosphaera sedula, Sulfuracidifex metallicus, Metallosphaera sedula TH2 / ATCC 51363 / DSM 5348, Chloroflexus aurantiacus OK-70-fl / DSM 636, Acidianus infernus, Acidianus infernus So4a / DSM 3191, Sulfuracidifex metallicus Kra23 / DSM 6482, Myxococcus xanthus, Mus musculus, Lolium rigidum, Staphylococcus aureus, Dinebra chinensis, Klebsiella pneumoniae, Acinetobacter baumannii [Li 1992, Bao 1997, Ishii 1997, Thampy 1988, Hellyer 1986, Charles 1986b, Slabas 1985, Nikolau 1984, Finlayson 1983, Egin-Bühler 1983, Abdel-Halim 1982, Rainwater 1982, Nielsen 1981, Mishina 1981, Sumper 1981, Hardie 1981, Ahmad 1981, Tanabe 1981, Egin-Buhler 1980, Hardie 1978, Mackall 1978, Ahmad 1978, Miller 1975, Inoue 1975, Alberts 1972]
- ATP + acetyl-CoA + HCO3- -> ADP + phosphate + malonyl-CoA; further papers [Mohan 1980, Choi 1997, Egli 1993, Bettey 1992, Evenson 1994, Thampy 1989, Roessler 1990, Shorrosh 1994, Rendina 1990, Sumida 1996, Thampy 1991, Watanabe 1988, Brownsey 1997, Moule 1992, Herbert 1996, Rose-Kahn 1990, Motel 1993, Trumble 1995, Lill 1991, Dehaye 1994, Nenortas 1996, Bailey 1995, Chapman-Smith 1997, Chapman-Smith 1994, Shorrosh 1995]
- ATP + acetyl-CoA + HCO3- -> ADP + phosphate + malonyl-CoA; further papers [Roesler 1994, Al-Feel 1992, Abu-Elheiga 1997, Abu-Elheiga 1995, Ke 1997, Choi 1995, Barber 1995, Herbert 1994, Park 2002, Kozaki 1999, Price 2003, Travers 2003, Dias 2003, Atkinson 2002, Hugler 2003, Menendez 1999, Kimura 2000, Davis 2001, Boone 2000, Zhang 2001, Levert 2002, Thampy 2000, Reverdatto 1999, Focke 2003, Zagnitko 2001]
- ATP + acetyl-CoA + HCO3- -> ADP + phosphate + malonyl-CoA; further papers [Tomas 2002, Zhang 2003, Chen 2007, Bilder 2006, Clark 2006, Clark 2007, Chajes 2006, Tong 2006, Wright 2006, Brunet 2008, Zhang 2006, Pornprom 2006, Yu 2007, Cheng 2007, Kim 2007, Shinde 2008, Gybina 2008, Cesquini 2008, Benson 2008, Schreurs 2009, Alves 2011, Rajamohan 2011, Hwang 2014, Wei 2015]
- ATP + acetyl-CoA + HCO3- -> ADP + phosphate + malonyl-CoA (absolute specificity for acetyl-CoA); Glycine max [Charles 1986a]
- ATP + acetyl-CoA + HCO3- -> ADP + phosphate + malonyl-CoA (the bifunctional enzyme also catalyzes the carboxylation of propionyl-CoA. Vmax/Km for carboxylation of propanoyl-CoA is 1.6fold higher than Vmax/Km for carboxylation of acetyl-CoA. Quite specific for ATP. No activity with ADP, AMP, GTP, CTP, UTP, or dTTP (0.2 mM)); Acidianus brierleyi [Chuakrut 2003a]
- ATP + acetyl-CoA + HCO3- <=> ADP + malonyl-CoA + phosphate; Saccharomyces cerevisiae, Streptomyces coelicolor [Zhang 2004a, Arabolaza 2010]
- ATP + acetyl-CoA + HCO3- <=> ADP + phosphate + malonyl-CoA; Glycine max [Plank 2001]
- ATP + acetyl-CoA + HCO3- => ADP + phosphate + malonyl-CoA; Rattus norvegicus, Homo sapiens [Brownsey 2006, Kaushik 2009]
- ATP + acetyl-CoA + hydrogencarbonate -> ADP + phosphate + malonyl-CoA; Saccharomyces cerevisiae, Saccharomyces cerevisiae BY4742 [Runguphan 2014]
- ATP + acetyl-CoA + hydrogencarbonate -> ADP + phosphate + malonyl-CoA (ATP in form of MgATP2-); Petroselinum crispum, Yarrowia lipolytica, Pisum sativum, Cyclotella cryptica [Egin-Bühler 1983, Mishina 1981, Bettey 1992, Roessler 1990]
- ATP + biotin + HCO3- -> ADP + ? + phosphate (free biotin can be used as carboxyl acceptor with low activity); Escherichia coli [Tong 2005]
- ATP + butyryl-CoA + HCO3- + H+ -> ADP + glutaryl-CoA + phosphate (wild-type enzyme); Streptomyces coelicolor [Diacovich 2004]
- ATP + butyryl-CoA + HCO3- -> ADP + ethylmalonyl-CoA + phosphate; Anser anser [Rainwater 1982]
- ATP + butyryl-CoA + HCO3- -> ADP + ethylmalonyl-CoA + phosphate (15% of the activity relative to acetyl-CoA); Petroselinum crispum [Egin-Bühler 1983]
- ATP + butyryl-CoA + HCO3- -> ADP + ethylmalonyl-CoA + phosphate (60% of the activity relative to acetyl-CoA); Pisum sativum [Bettey 1992]
- ATP + butyryl-CoA + HCO3- -> ADP + ethylmalonyl-CoA + phosphate (no activity); Glycine max, Zea mays [Charles 1986a, Nikolau 1984]
- ATP + butyryl-CoA + HCO3- <=> ADP + ethylmalonyl-CoA + phosphate; Streptomyces coelicolor [Arabolaza 2010]
- ATP + propionyl-CoA + HCO3- + H+ -> ADP + succinyl-CoA + phosphate (highly preferred substrate); Rhizobium etli [Dunn 2004]
- ATP + propionyl-CoA + HCO3- + H+ -> ADP + succinyl-CoA + phosphate (wild-type and mutant I420D enzyme); Streptomyces coelicolor [Diacovich 2004]
- ATP + propionyl-CoA + HCO3- -> ADP + phosphate + methylmalonyl-CoA; Anser anser, Lactiplantibacillus plantarum, Rattus norvegicus, Saccharomyces cerevisiae, Bos taurus, Triticum aestivum, Mycolicibacterium phlei, Mycobacterium avium, Bacillus cereus, Corynebacterium glutamicum, Pseudomonas citronellolis [Rainwater 1982, Alberts 1972]
- ATP + propionyl-CoA + HCO3- -> ADP + phosphate + methylmalonyl-CoA (10% of the activity relative to acetyl-CoA); Cyclotella cryptica [Roessler 1990]
- ATP + propionyl-CoA + HCO3- -> ADP + phosphate + methylmalonyl-CoA (13% of the activity relative to acetyl-CoA); Yarrowia lipolytica [Mishina 1981]
- ATP + propionyl-CoA + HCO3- -> ADP + phosphate + methylmalonyl-CoA (45% of the activity compared to acetyl-CoA); Zea mays [Nikolau 1984]
- ATP + propionyl-CoA + HCO3- -> ADP + phosphate + methylmalonyl-CoA (60% of the activity relative to acetyl-CoA); Petroselinum crispum [Egin-Bühler 1983]
- ATP + propionyl-CoA + HCO3- -> ADP + phosphate + methylmalonyl-CoA (acetyl-CoA carboxylase and propionyl-CoA carboxylase are different enzymes); Euglena gracilis [Watanabe 1988]
- ATP + propionyl-CoA + HCO3- -> ADP + phosphate + methylmalonyl-CoA (maximal rate is 20% of that for acetyl-CoA); Rattus norvegicus, Pisum sativum [Miller 1975, Dehaye 1994]
- ATP + propionyl-CoA + HCO3- -> ADP + phosphate + methylmalonyl-CoA (no activity); Glycine max, Escherichia coli [Charles 1986a, Alberts 1972]
- ATP + propionyl-CoA + HCO3- -> ADP + phosphate + methylmalonyl-CoA (second activity of the protein representing EC 6.4.1.3); Metallosphaera sedula, Metallosphaera sedula TH2 / ATCC 51363 / DSM 5348 [Hugler 2003]
- ATP + propionyl-CoA + HCO3- <=> ADP + methylmalonyl-CoA + phosphate; Streptomyces coelicolor [Arabolaza 2010]

References:
[Li 1992] Li, S.J.; Cronan, J.E. The gene encoding the biotin carboxylase subunit of Escherichia coli acetyl-CoA carboxylase (1992), J. Biol. Chem., 267, 855-863.
[Bao 1997] Bao, X.; Shorrosh, B.S.; Ohlrogge, J.B. Isolation and characterization of an Arabidopsis biotin carboxylase gene and its promoter (1997), Plant Mol. Biol., 35, 539-550.
[Ishii 1997] Ishii, M.; Miyake, T.; Satoh, T.; Sugiyama, H.; Oshima, Y.; Kodama, T.; Igarashi, Y. Autotrophic carbon dioxide fixation in Acidianus brierleyi (1997), Arch. Microbiol., 166, 368-371.
[Thampy 1988] Thampy, K.G.; Wakil, S.J. Regulation of acetyl-coenzyme A carboxylase. I. Purification and properties of two forms of acetyl-coenzyme A carboxylase from rat liver (1988), J. Biol. Chem., 263, 6447-6453.
[Hellyer 1986] Hellyer, A.; Bambridge, H.E.; Slabas, A.R. Plant acetyl-CoA carboxylase (1986), Biochem. Soc. Trans., 14, 565-568.
[Charles 1986a] Charles, D.J.; Cherry, J.H. Purification and characterization of acetyl-CoA carboxylase from developing soybean seeds (1986), Phytochemistry, 25, 1067-1071.
[Charles 1986b] Charles, D.J.; Hasegawa, P.M.; Cherry, J.H. Characterization of acetyl-CoA carboxylase in the seed of two soybean genotypes (1986), Phytochemistry, 25, 55-59.
[Slabas 1985] Slabas, A.R.; Hellyer, A. Rapid purification of a high molecular weight subunit polypeptide form of rape seed acetyl CoA carboxylase (1985), Plant Sci., 39, 177-182.
[Nikolau 1984] Nikolau, B.J.; Hawke, J.C. Purification and characterization of maize leaf acetyl-coenzyme A carboxylase (1984), Arch. Biochem. Biophys., 228, 86-96.
[Finlayson 1983] Finlayson, S.A.; Dennis, D.T. Acetyl-coenzyme A carboxylase from the developing endosperm of Ricinus communis. I. Isolation and characterization (1983), Arch. Biochem. Biophys., 225, 576-585.
[Egin-Bühler 1983] Egin-Bühler, B.; Ebel, J. Improved purification and further characterization of acetyl-CoA carboxylase from cultured cells of parsley (Petroselinum hortense) (1983), Eur. J. Biochem., 133, 335-339.
[Abdel-Halim 1982] Abdel-Halim, M.N.; Yousufzai, S.Y.K. Inhibition of acetyl-CoA carboxylase by a high molecular weight protein in rat liver (1982), Z. Naturforsch. C, 37, 308-313.
[Rainwater 1982] Rainwater, D.L.; Kolattukudy, P.E. Purification and characterization of acyl-CoA carboxylase from the goose uropygial gland which produces multimethyl-branched acids and evidence for its identity with avian acetyl-CoA carboxylase (1982), Arch. Biochem. Biophys., 213, 372-383.
[Nielsen 1981] Nielsen, N.C. Acetyl-CoA carboxylase from chloroplasts and cytosol of higher plants. EC 6.4.1.2 Acetyl-CoA:carbon-dioxide ligase (ADP-forming) (1981), Methods Enzymol., 71, 44-55.
[Mishina 1981] Mishina, M.; Kamiryo, T.; Numa, S. Acetyl-CoA carboxylase from Candida lipolytica. EC 6.4.1.2 Acetyl-CoA:carbon-dioxide ligase (ADP-forming) (1981), Methods Enzymol., 71, 37-44.
[Sumper 1981] Sumper, M. Acetyl-CoA carboxylase from yeast (1981), Methods Enzymol., 71, 34-37.
[Hardie 1981] Hardie, D.G.; Guy, P.S.; Cohen, P. Acetyl-CoA carboxylase and fatty acid synthase from lactating rabbit and rat mammary gland (1981), Methods Enzymol., 71, 26-33.
[Ahmad 1981] Ahmad, F.; Ahmad, P.M. Acetyl-CoA carboxylase from rat mammary gland (including an additional step yielding fatty acid synthase) (1981), Methods Enzymol., 71, 16-26.
[Tanabe 1981] Tanabe, T.; Nakanishi, S.; Hashimoto, T.; Ogiwara, H.; Nikawa, J.I.; Numa, S. Acetyl-CoA carboxylase from rat liver. EC 6.4.1.2 Acetyl-CoA:carbon-dioxide ligase (ADP-forming) (1981), Methods Enzymol., 71, 5-16.
[Egin-Buhler 1980] Egin-Buhler, B.; Loyal, R.; Ebel, J. Comparison of acetyl-CoA carboxylases from parsley cell cultures and wheat germ (1980), Arch. Biochem. Biophys., 203, 90-100.
[Hardie 1978] Hardie, D.G.; Cohen, P. Purification and physicochemical properties of fatty acid synthetase and acetyl-CoA carboxylase from lactating rabbit mammary gland (1978), Eur. J. Biochem., 92, 25-34.
[Mackall 1978] Mackall, J.C.; Lane, M.D.; Leonard, K.R.; Pendergast, M.; Kleinschmidt, A.K. Subunit size and paracrystal structure of avian liver acetyl-CoA carboxylase (1978), J. Mol. Biol., 123, 595-606.
[Ahmad 1978] Ahmad, F.; Ahmad, P.M.; Pieretti, L.; Watters, G.T. Purification and subunit structure of rat mammary gland acetyl coenzyme A carboxylase (1978), J. Biol. Chem., 253, 1733-1737.
[Miller 1975] Miller, A.L.; Levy, H.R. Acetyl-CoA carboxylase from rat mammary gland (1975), Methods Enzymol., 35B, 11-17.
[Inoue 1975] Inoue, H.; Lowenstein, J.M. Acetyl coenzyme A carboxylase from rat liver (1975), Methods Enzymol., 35B, 3-11.
[Alberts 1972] Alberts, A.W.; Vagelos, P. R. Acyl-CoA carboxylase (1972), The Enzymes, 3rd Ed. (Boyer, P. D. , ed. ), 6, 37-82.
[Mohan 1980] Mohan, S.B.; Kekwick, R.G.O. Acetyl-coenzyme A carboxylase from avocado (Persea americana) plastids and spinach (Spinacia oleracea) chloroplasts (1980), Biochem. J., 187, 667-676.
[Choi 1997] Choi, J.K.; Ke, J.; McKean, A.L.; Weaver, L.M.; Wen, T.N.; Sun, J.; Diez, T.; Yu, F.; Guan, X.; Wurtele, E.S.; Nikolau, B.J. Molecular biology of biotin-containing enzymes required in lipid metabolism (1997), Physiol. Biochem. Mol. Biol. Plant Lipids (Proc. Int. Symp. Plant Lipids), 12, 363-367.
[Egli 1993] Egli, M.A.; Gegenbach, B.G.; Gronwald, J.W.; Somers, D.A.; Wyse, D.L. Characterization of maize acetyl-coenzyme A carboxylase (1993), Plant Physiol., 101, 499-506.
[Bettey 1992] Bettey, M.; Ireland, R.J.; Smith, A.M. Purification and characterization of acetyl CoA carboxylase from developing pea embryos (1992), J. Plant Physiol., 140, 513-520.
[Evenson 1994] Evenson, K.J.; Gronwald, J.W.; Wyse, D.L. Purification and characterization of acetyl-coenzyme A carboxylase from diclofop-resistant and -susceptible Lolium multiflorum (1994), Plant Physiol., 105, 671-680.
[Thampy 1989] Thampy, K.G. Formation of malonyl coenzyme A in rat heart. Identification and purification of an isozyme of A carboxylase from rat heart (1989), J. Biol. Chem., 264, 17631-17634.
[Roessler 1990] Roessler, P.G. Purification and characterization of acetyl-CoA carboxylase from diatom Cyclotella cryptica (1990), Plant Physiol., 92, 73-78.
[Shorrosh 1994] Shorrosh, B.S.; Dixon, R.A.; Ohlrogge, J.B. Molecular cloning, characterization, and elicitation of acetyl-CoA carboxylase from alfalfa (1994), Proc. Natl. Acad. Sci. USA, 91, 4323-4327.
[Rendina 1990] Rendina, A.R.; Craig-Kennard, A.C.; Beaudoin, J.D.; Breen, M.K. Inhibition of acetyl-coenzyme A carboxylase by two classes of grass-selective herbicides (1990), J. Agric. Food Chem., 38, 1282-1287.
[Sumida 1996] Sumida, K.; Kaneko, H.; Yoshitake, A. Inhibition of animal acetyl-coenzyme A carboxylase by 2-(p-chlorophenoxy)-2-methylpropionic acid and 2-ethylhexanoic acid (1996), Chemosphere, 33, 2201-2207.
[Thampy 1991] Thampy, K.G.; Koshy, A.G. Purification, characterization, and ontogeny of acetyl-CoA carboxylase isozyme of chick embryo brain (1991), J. Lipid Res., 32, 1667-1673.
[Watanabe 1988] Watanabe, F.; Nakano, Y.; Kitaoka, S. Subcellular location and some properties of propionyl-coenzyme A carboxylase in Euglena gracilis Z. (1988), Comp. Biochem. Physiol. B, 89, 565-568.
[Brownsey 1997] Brownsey, R.W.; Zhande, R.; Boone, A.N. Isoforms of acetyl-CoA carboxylase: structures, regulatory properties and metabolic functions (1997), Biochem. Soc. Trans., 25, 1232-1238.
[Moule 1992] Moule, S.K.; Edgell, N.J.; Borthwick, A.C.; Denton, R.M. Coenzyme A is a potent inhibitor of acetyl-CoA carboxylase from rat epididymal fat-pads (1992), Biochem. J., 283, 35-38.
[Herbert 1996] Herbert, D.; Price, L.J.; Alban, C.; Dehaye, L.; Job, D.; Cole, D.J.; Pallett, K.E.; Harwood, J.L. Kinetic studies on two isoforms of acetyl-CoA carboxylase from maize leaves (1996), Biochem. J., 318, 997-1006.
[Rose-Kahn 1990] Rose-Kahn, G.; Bar-Tana, J. Inhibition of rat liver acetyl-CoA carboxylase by beta, beta -tetramethyl-substituted hexadecanedioic acid (MEDICA 16) (1990), Biochim. Biophys. Acta, 1042, 259-264.
[Motel 1993] Motel, A.; Gunther, S.; Clauss, M.; Kobek, K.; Focke, M.; Lichtenthaler, H.K. Studies on the inhibition of biotin-containing carboxylases by acetyl-CoA carboxylase inhibitors (1993), Z. Naturforsch. C, 48, 294-300.
[Trumble 1995] Trumble, G.E.; Smith, M.A.; Winder, W.W. Purification and characterization of rat skeletal muscle acetyl-CoA carboxylase (1995), Eur. J. Biochem., 231, 192-198.
[Lill 1991] Lill, U.; Kollmann-Koch, A.; Bibinger, A.; Eggerer, H. Inhibitors of metabolic reactions. Scope and limitation of acyl-CoA-analogue CoA-thioethers (1991), Eur. J. Biochem., 198, 767-773.
[Dehaye 1994] Dehaye, L.; Alban, C.; Job, C.; Douce, R.; Job, D. Kinetics of the two forms of acetyl-CoA carboxylase from Pisum sativum. Correlation of the substrate specificity of the enzymes and sensitivity towards aryloxyphenoxypropionate herbicides (1994), Eur. J. Biochem., 225, 1113-1123.
[Nenortas 1996] Nenortas, E.; Beckett, D. Purification and characterization of intact and truncated forms of the Escherichia coli biotin carboxyl carrier subunit of acetyl-CoA carboxylase (1996), J. Biol. Chem., 271, 7559-7567.
[Bailey 1995] Bailey, A.; Keon, J.; Owen, J.; Hargreaves, J. The ACC1 gene, encoding acetyl-CoA carboxylase, is essential for growth in Ustilago maydis (1995), Mol. Gen. Genet., 249, 191-201.
[Chapman-Smith 1997] Chapman-Smith, A.; Forbes, B.E.; Wallace, J.C.; Cronan, J.E. Covalent modification of an exposed surface turn alters the global conformation of the biotin carrier domain of Escherichia coli acetyl-CoA carboxylase (1997), J. Biol. Chem., 272, 26017-26022.
[Chapman-Smith 1994] Chapman-Smith, A.; Turner, D.L.; Cronan, J.E.; Morris, T.W.; Wallace, J.C. Expression, biotinylation and purification of a biotin-domain peptide from the biotin carboxy carrier protein of Escherichia coli acetyl-CoA carboxylase (1994), Biochem. J., 302, 881-887.
[Shorrosh 1995] Shorrosh, B.S.; Roesler, K.R.; Shintani, D.; van de Loo, F.J.; Ohlrogge, J.B. Structural analysis, plastid localization, and expression of the biotin carboxylase subunit of acetyl-coenzyme A carboxylase from tobacco (1995), Plant Physiol., 108, 805-812.
[Roesler 1994] Roesler, K.R.; Shorrosh, B.S.; Ohlrogge, J.B. Structure and expression of an Arabidopsis acetyl-coenzyme A carboxylase gene (1994), Plant Physiol., 105, 611-617.
[Al-Feel 1992] Al-Feel, W.; Chirala, S.S.; Wakil, S.J. Cloning of the yeast FAS3 gene and primary structure of yeast acetyl-CoA carboxylase (1992), Proc. Natl. Acad. Sci. USA, 89, 4538-4538.
[Abu-Elheiga 1997] Abu-Elheiga, L.; Almarza-Ortega, D.B.; Baldini, A.; Wakil, S.J. Human acetyl-CoA carboxylase 2. Molecular cloning, characterization, chromosomal mapping, and evidence for two isoforms (1997), J. Biol. Chem., 272, 10669-10677.
[Abu-Elheiga 1995] Abu-Elheiga, L.; Jayakumar, A.; Baldini, A.; Chirala, S.S.; Wakil, S.J. Human acetyl-CoA carboxylase: characterization, molecular cloning, and evidence for two isoforms (1995), Proc. Natl. Acad. Sci. USA, 25, 4011-4015.
[Ke 1997] Ke, J.; Choi, J.K.; Smith, M.; Horner, H.T.; Nikolau, B.J.; Wurtele, E.S. Structure of the CAC1 gene and in situ characterization of its expression. The Arabidopsis thaliana gene coding for the biotin-containing subunit of the plastidic acetyl-coenzyme A carboxylase (1997), Plant Physiol., 113, 357-365.
[Choi 1995] Choi, J.K.; Yu, F.; Wurtele, E.S.; Nikolau, B.J. Molecular cloning and characterization of the cDNA coding for the biotin-containing subunit of the chloroplastic acetyl-coenzyme A carboxylase (1995), Plant Physiol., 109, 619-625.
[Barber 1995] Barber, M.C.; Travers, M.T. Cloning and characterisation of multiple acetyl-CoA carboxylase transcripts in ovine adipose tissue (1995), Gene, 154, 271-275.
[Herbert 1994] Herbert, D.; Alban, C.; Cole, D.J.; Pallett, K.E.; Harwood, J.L. Characteristics of two forms of acetyl-CoA carboxylase from maize leaves (1994), Biochem. Soc. Trans., 22, 261S.
[Park 2002] Park, H.; Kaushik, V.K.; Constant, S.; Prentki, M.; Przybytkowski, E.; Ruderman, N.B.; Saha, A.K. Coordinate regulation of malonyl-CoA decarboxylase, sn-glycerol-3-phosphate acyltransferase, and acetyl-CoA carboxylase by AMP-activated protein kinase in rat tissues in response to exercise (2002), J. Biol. Chem., 277, 32571-32577.
[Kozaki 1999] Kozaki, A.; Sasaki, Y. Light-dependent changes in redox status of the plastidic acetyl-CoA carboxylase and its regulatory component (1999), Biochem. J., 339, 541-546.
[Price 2003] Price, L.J.; Herbert, D.; Moss, S.R.; Cole, D.J.; Harwood, J.L. Graminicide insensitivity correlates with herbicide-binding co-operativity on acetyl-CoA carboxylase isoforms (2003), Biochem. J., 375, 415-423.
[Travers 2003] Travers, M.T.; Vallance, A.J.; Clegg, R.A.; Thomson, R.; Price, N.T.; Barber, M.C. Characterisation of an N-terminal variant of acetyl-CoA carboxylase-alpha: expression in human tissues and evolutionary aspects (2003), Biochim. Biophys. Acta, 1634, 97-106.
[Dias 2003] Dias, J.; Arzel, J.; Aguirre, P.; Corraze, G.; Kaushik, S. Growth and hepatic acetyl coenzyme-A carboxylase activity are affected by dietary protein level in European seabass (Dicentrarchus labrax) (2003), Comp. Biochem. Physiol. B, 135, 183-196.
[Atkinson 2002] Atkinson, L.L.; Kelly, S.E.; Russell, J.C.; Bar-Tana, J.; Lopaschuk, G.D. MEDICA 16 inhibits hepatic acetyl-CoA carboxylase and reduces plasma triacylglycerol levels in insulin-resistant JCR: LA-cp rats (2002), Diabetes, 51, 1548-1555.
[Hugler 2003] Hugler, M.; Krieger, R.S.; Jahn, M.; Fuchs, G. Characterization of acetyl-CoA/propionyl-CoA carboxylase in Metallosphaera sedula. Carboxylating enzyme in the 3-hydroxypropionate cycle for autotrophic carbon fixation (2003), Eur. J. Biochem., 270, 736-744.
[Menendez 1999] Menendez, C.; Bauer, Z.; Huber, H.; Gad'on, N.; Stetter, K.O.; Fuchs, G. Presence of acetyl coenzyme A (CoA) carboxylase and propionyl-CoA carboxylase in autotrophic Crenarchaeota and indication for operation of a 3-hydroxypropionate cycle in autotrophic carbon fixation (1999), J. Bacteriol., 181, 1088-1098.
[Kimura 2000] Kimura, Y.; Miyake, R.; Tokumasu, Y.; Sato, M. Molecular cloning and characterization of two genes for the biotin carboxylase and carboxyltransferase subunits of acetyl coenzyme A carboxylase in Myxococcus xanthus (2000), J. Bacteriol., 182, 5462-5469.
[Davis 2001] Davis, M.S.; Cronan, J.E., Jr. Inhibition of Escherichia coli acetyl coenzyme A carboxylase by acyl-acyl carrier protein (2001), J. Bacteriol., 183, 1499-1503.
[Boone 2000] Boone, A.N.; Chan, A.; Kulpa, J.E.; Brownsey, R.W. Bimodal activation of acetyl-CoA carboxylase by glutamate (2000), J. Biol. Chem., 275, 10819-10825.
[Zhang 2001] Zhang, Y.; Yin, L.; Hillgartner, F.B. Thyroid hormone stimulates acetyl-CoA carboxylase-a transcription in hepatocytes by modulating the composition of nuclear receptor complexes bound to a thyroid hormone response element (2001), J. Biol. Chem., 276, 974-983.
[Levert 2002] Levert, K.L.; Waldrop, G.L.; Stephens, J.M. A biotin analog inhibits acetyl-CoA carboxylase activity and adipogenesis (2002), J. Biol. Chem., 277, 16347-16350.
[Thampy 2000] Thampy, G.K.; Haas, M.J.; Mooradian, A.D. Troglitazone stimulates acetyl-CoA carboxylase activity through a post-translational mechanism (2000), Life Sci., 68, 699-708.
[Plank 2001] Plank, D.W.; Gengenbach, B.G.; Gronwald, J.W. Effect of iron on activity of soybean multi-subunit acetyl-coenzyme A carboxylase (2001), Physiol. Plant., 112, 183-194.
[Reverdatto 1999] Reverdatto, S.; Beilinson, V.; Nielsen, N.C. A multisubunit acetyl coenzyme A carboxylase from soybean (1999), Plant Physiol., 119, 961-978.
[Focke 2003] Focke, M.; Gieringer, E.; Schwan, S.; Jaensch, L.; Binder, S.; Braun, H.P. Fatty acid biosynthesis in mitochondria of grasses: Malonyl-coenzyme A is generated by a mitochondrial-localized acetyl-coenzyme A carboxylase (2003), Plant Physiol., 133, 875-884.
[Zagnitko 2001] Zagnitko, O.; Jelenska, J.; Tevzadze, G.; Haselkorn, R.; Gornicki, P. An isoleucine/leucine residue in the carboxyltransferase domain of acetyl-CoA carboxylase is critical for interaction with aryloxyphenoxypropionate and cyclohexanedione inhibitors (2001), Proc. Natl. Acad. Sci. USA, 98, 6617-6622.
[Tomas 2002] Tomas, E.; Tsao, T.S.; Saha, A.K.; Murrey, H.E.; Zhang Cc, C.; Itani, S.I.; Lodish, H.F.; Ruderman, N.B. Enhanced muscle fat oxidation and glucose transport by ACRP30 globular domain: acetyl-CoA carboxylase inhibition and AMP-activated protein kinase activation (2002), Proc. Natl. Acad. Sci. USA, 99, 16309-16313.
[Zhang 2003] Zhang, H.; Yang, Z.; Shen, Y.; Tong, L. Crystal structure of the carboxyltransferase domain of acetyl-coenzyme A carboxylase (2003), Science, 299, 2064-2067.
[Weatherly 2004] Weatherly, S.C.; Volrath, S.L.; Elich, T.D. Expression and characterization of recombinant fungal acetyl-CoA carboxylase and isolation of a soraphen-binding domain (2004), Biochem. J., 380, 105-110.
[Diacovich 2004] Diacovich, L.; Mitchell, D.L.; Pham, H.; Gago, G.; Melgar, M.M.; Khosla, C.; Gramajo, H.; Tsai, S.C. Crystal structure of the beta-subunit of acyl-CoA carboxylase: structure-based engineering of substrate specificity (2004), Biochemistry, 43, 14027-14036.
[Dunn 2004] Dunn, M.F.; Araiza, G.; Mora, J. Biochemical characterization of a Rhizobium etli monovalent cation-stimulated acyl-coenzyme A carboxylase with a high substrate specificity constant for propionyl-coenzyme A (2004), Microbiology, 150, 399-406.
[Barber 2005] Barber, M.C.; Price, N.T.; Travers, M.T. Structure and regulation of acetyl-CoA carboxylase genes of metazoa (2005), Biochim. Biophys. Acta, 1733, 1-28.
[Sasaki 2004] Sasaki, Y.; Nagano, Y. Plant acetyl-CoA carboxylase: structure, biosynthesis, regulation, and gene manipulation for plant breeding (2004), Biosci. Biotechnol. Biochem., 68, 1175-1184.
[Tong 2005] Tong, L. Acetyl-coenzyme A carboxylase: crucial metabolic enzyme and attractive target for drug discovery (2005), Cell. Mol. Life Sci., 62, 1784-1803.
[Hoja 2004] Hoja, U.; Marthol, S.; Hofmann, J.; Stegner, S.; Schulz, R.; Meier, S.; Greiner, E.; Schweizer, E. HFA1 encoding an organelle-specific acetyl-CoA carboxylase controls mitochondrial fatty acid synthesis in Saccharomyces cerevisiae (2004), J. Biol. Chem., 279, 21779-21786.
[James 2004] James, E.S.; Cronan, J.E. Expression of two Escherichia coli acetyl-CoA carboxylase subunits is autoregulated (2004), J. Biol. Chem., 279, 2520-2527.
[Freiberg 2004] Freiberg, C.; Brunner, N.A.; Schiffer, G.; Lampe, T.; Pohlmann, J.; Brands, M.; Raabe, M.; Habich, D.; Ziegelbauer, K. Identification and characterization of the first class of potent bacterial acetyl-CoA carboxylase inhibitors with antibacterial activity (2004), J. Biol. Chem., 279, 26066-26073.
[Klaus 2004] Klaus, D.; Ohlrogge, J.B.; Neuhaus, H.E.; Dormann, P. Increased fatty acid production in potato by engineering of acetyl-CoA carboxylase (2004), Planta, 219, 389-396.
[Zhang 2004a] Zhang, H.; Tweel, B.; Tong, L. Molecular basis for the inhibition of the carboxyltransferase domain of acetyl-coenzyme-A carboxylase by haloxyfop and diclofop (2004), Proc. Natl. Acad. Sci. USA, 101, 5910-5915.
[Chen 2007] Chen, J.; Jeppesen, P.B.; Nordentoft, I.; Hermansen, K. Stevioside improves pancreatic beta-cell function during glucotoxicity via regulation of acetyl-CoA carboxylase (2007), Am. J. Physiol. Endocrinol. Metab., 292, E1906-E1916.
[Brownsey 2006] Brownsey, R.W.; Boone, A.N.; Elliott, J.E.; Kulpa, J.E.; Lee, W.M. Regulation of acetyl-CoA carboxylase (2006), Biochem. Soc. Trans., 34, 223-227.
[Bilder 2006] Bilder, P.; Lightle, S.; Bainbridge, G.; Ohren, J.; Finzel, B.; Sun, F.; Holley, S.; Al-Kassim, L.; Spessard, C.; Melnick, M.; Newcomer, M.; Waldrop, G.L. The structure of the carboxyltransferase component of acetyl-CoA carboxylase reveals a zinc-binding motif unique to the bacterial enzyme (2006), Biochemistry, 45, 1712-1722.
[Clark 2006] Clark, R.F.; Zhang, T.; Xin, Z.; Liu, G.; Wang, Y.; Hansen, T.M.; Wang, X.; Wang, R.; Zhang, X.; Frevert, E.U.; Camp, H.S.; Beutel, B.A.; Sham, H.L.; Gu, Y.G. Structure-activity relationships for a novel series of thiazolyl phenyl ether derivatives exhibiting potent and selective acetyl-CoA carboxylase 2 inhibitory activity (2006), Bioorg. Med. Chem. Lett., 16, 6078-6081.
[Clark 2007] Clark, R.F.; Zhang, T.; Wang, X.; Wang, R.; Zhang, X.; Camp, H.S.; Beutel, B.A.; Sham, H.L.; Gu, Y.G. Phenoxy thiazole derivatives as potent and selective acetyl-CoA carboxylase 2 inhibitors: Modulation of isozyme selectivity by incorporation of phenyl ring substituents (2007), Bioorg. Med. Chem. Lett., 17, 1961-1965.
[Chajes 2006] Chajes, V.; Cambot, M.; Moreau, K.; Lenoir, G.M.; Joulin, V. Acetyl-CoA carboxylase alpha is essential to breast cancer cell survival (2006), Cancer Res., 66, 5287-5294.
[Tong 2006] Tong, L.; Harwood, H.J. Acetyl-coenzyme A carboxylases: versatile targets for drug discovery (2006), J. Cell. Biochem., 99, 1476-1488.
[Wright 2006] Wright, T.C.; Cant, J.P.; Brenna, J.T.; McBride, B.W. Acetyl CoA carboxylase shares control of fatty acid synthesis with fatty acid synthase in bovine mammary homogenate (2006), J. Dairy Sci., 89, 2552-2558.
[Brunet 2008] Brunet, J.; Vazquez-Martin, A.; Colomer, R.; Grana-Suarez, B.; Martin-Castillo, B.; Menendez, J.A. BRCA1 and acetyl-CoA carboxylase: The metabolic syndrome of breast cancer (2008), Mol. Carcinog., 47, 157-163.
[Zhang 2006] Zhang, X.Q.; Powles, S.B. Six amino acid substitutions in the carboxyl-transferase domain of the plastidic acetyl-CoA carboxylase gene are linked with resistance to herbicides in a Lolium rigidum population (2006), New Phytol., 172, 636-645.
[Pornprom 2006] Pornprom, T.; Mahatamnuchoke, P.; Usui, K. The role of altered acetyl-CoA carboxylase in conferring resistance to fenoxaprop-P-ethyl in Chinese sprangletop (Leptochloa chinensis (L.) Nees) (2006), Pest Manag. Sci., 62, 1109-1115.
[Yu 2007] Yu, Q.; Collavo, A.; Zheng, M.Q.; Owen, M.; Sattin, M.; Powles, S.B. Diversity of acetyl-coenzyme A carboxylase mutations in resistant Lolium populations: evaluation using clethodim (2007), Plant Physiol., 145, 547-558.
[Cheng 2007] Cheng, D.; Chu, C.H.; Chen, L.; Feder, J.N.; Mintier, G.A.; Wu, Y.; Cook, J.W.; Harpel, M.R.; Locke, G.A.; An, Y.; Tamura, J.K. Expression, purification, and characterization of human and rat acetyl coenzyme A carboxylase (ACC) isozymes (2007), Protein Expr. Purif., 51, 11-21.
[Kim 2007] Kim, K.W.; Yamane, H.; Zondlo, J.; Busby, J.; Wang, M. Expression, purification, and characterization of human acetyl-CoA carboxylase 2 (2007), Protein Expr. Purif., 53, 16-23.
[Shinde 2008] Shinde, P.; Srivastava, S.K.; Odedara, R.; Tuli, D.; Munshi, S.; Patel, J.; Zambad, S.P.; Sonawane, R.; Gupta, R.C.; Chauthaiwale, V.; Dutt, C. Synthesis of spiro[chroman-2,4-piperidin]-4-one derivatives as acetyl-CoA carboxylase inhibitors (2008), Bioorg. Med. Chem. Lett., 19, 949-953.
[Gybina 2008] Gybina, A.A.; Prohaska, J.R. Copper deficiency results in AMP-activated protein kinase activation and acetyl-CoA carboxylase phosphorylation in rat cerebellum (2008), Brain Res., 1204, 69-76.
[Cesquini 2008] Cesquini, M.; Stoppa, G.R.; Prada, P.O.; Torsoni, A.S.; Romanatto, T.; Souza, A.; Saad, M.J.; Velloso, L.A.; Torsoni, M.A. Citrate diminishes hypothalamic acetyl-CoA carboxylase phosphorylation and modulates satiety signals and hepatic mechanisms involved in glucose homeostasis in rats (2008), Life Sci., 82, 1262-1271.
[Benson 2008] Benson, B.K.; Meades, G.J.; Grove, A.; Waldrop, G.L. DNA inhibits catalysis by the carboxyltransferase subunit of acetyl-CoA carboxylase: implications for active site communication (2008), Protein Sci., 17, 34-42.
[Kaushik 2009] Kaushik, V.K.; Kavana, M.; Volz, J.M.; Weldon, S.C.; Hanrahan, S.; Xu, J.; Caplan, S.L.; Hubbard, B.K. Characterization of recombinant human acetyl-CoA carboxylase-2 steady-state kinetics (2009), Biochim. Biophys. Acta, 1794, 961-967.
[Schreurs 2009] Schreurs, M.; van Dijk, T.H.; Gerding, A.; Havinga, R.; Reijngoud, D.J.; Kuipers, F. Soraphen, an inhibitor of the acetyl-CoA carboxylase system, improves peripheral insulin sensitivity in mice fed a high-fat diet (2009), Diabetes Obes. Metab., 11, 987-991.
[Arabolaza 2010] Arabolaza, A.; Shillito, M.E.; Lin, T.W.; Diacovich, L.; Melgar, M.; Pham, H.; Amick, D.; Gramajo, H.; Tsai, S.C. Crystal structures and mutational analyses of acyl-CoA carboxylase beta subunit of Streptomyces coelicolor (2010), Biochemistry, 49, 7367-7376.
[Chonan 2011] Chonan, T.; Wakasugi, D.; Yamamoto, D.; Yashiro, M.; Oi, T.; Tanaka, H.; Ohoka-Sugita, A.; Io, F.; Koretsune, H.; Hiratate, A. Discovery of novel (4-piperidinyl)-piperazines as potent and orally active acetyl-CoA carboxylase 1/2 non-selective inhibitors: F-Boc and triF-Boc groups are acid-stable bioisosteres for the Boc group (2011), Bioorg. Med. Chem., 19, 1580-1593.
[Bengtsson 2011] Bengtsson, C.; Blaho, S.; Saitton, D.B.; Brickmann, K.; Broddefalk, J.; Davidsson, O.; Drmota, T.; Folmer, R.; Hallberg, K.; Hallen, S.; et al. Design of small molecule inhibitors of acetyl-CoA carboxylase 1 and 2 showing reduction of hepatic malonyl-CoA levels in vivo in obese Zucker rats (2011), Bioorg. Med. Chem., 19, 3039-3053.
[Keil 2010] Keil, S.; Mueller, M.; Zoller, G.; Haschke, G.; Schroeter, K.; Glien, M.; Ruf, S.; Focken, I.; Herling, A.W.; Schmoll, D. Identification and synthesis of novel inhibitors of acetyl-CoA carboxylase with in vitro and in vivo efficacy on fat oxidation (2010), J. Med. Chem., 53, 8679-8687.
[Spencer 2011] Spencer, C.M.; Schafer, X.L.; Moorman, N.J.; Munger, J. Human cytomegalovirus induces the activity and expression of acetyl-coenzyme A carboxylase, a fatty acid biosynthetic enzyme whose inhibition attenuates viral replication (2011), J. Virol., 85, 5814-5824.
[Vigueira 2011] Vigueira, P.A.; Paul, K.S. Requirement for acetyl-CoA carboxylase in Trypanosoma brucei is dependent upon the growth environment (2011), Mol. Microbiol., 80, 117-132.
[Li 2011] Li, X.; Ilarslan, H.; Brachova, L.; Qian, H.R.; Li, L.; Che, P.; Wurtele, E.S.; Nikolau, B.J. Reverse-genetic analysis of the two biotin-containing subunit genes of the heteromeric acetyl-coenzyme A carboxylase in Arabidopsis indicates a unidirectional functional redundancy (2011), Plant Physiol., 155, 293-314.
[Bourrellier 2010] Bourrellier, A.; Valot, B.; Guillot, A.; Ambard-Bretteville, F.; Vidal, J.; Hodges, M. Chloroplast acetyl-CoA carboxylase activity is 2-oxoglutarate-regulated by interaction of PII with the biotin carboxyl carrier subunit (2010), Proc. Natl. Acad. Sci. USA, 107, 502-507.
[Chuakrut 2003a] Chuakrut, S.; Arai, H.; Ishii, M.; Igarashi, Y. Characterization of a bifunctional archaeal acyl coenzyme A carboxylase (2003), J. Bacteriol., 185, 938-947.
[Alves 2011] Alves, J.; Westling, L.; Peters, E.C.; Harris, J.L.; Trauger, J.W. Cloning, expression, and enzymatic activity of Acinetobacter baumannii and Klebsiella pneumoniae acetyl-coenzyme A carboxylases (2011), Anal. Biochem., 417, 103-111.
[Rajamohan 2011] Rajamohan, F.; Marr, E.; Reyes, A.R.; Landro, J.A.; Anderson, M.D.; Corbett, J.W.; Dirico, K.J.; Harwood, J.H.; Tu, M.; Vajdos, F.F. Structure-guided inhibitor design for human acetyl-coenzyme A carboxylase by interspecies active site conversion (2011), J. Biol. Chem., 286, 41510-41519.
[Hwang 2014] Hwang, I.W.; Makishima, Y.; Kato, T.; Park, S.; Terzic, A.; Park, E.Y. Human acetyl-CoA carboxylase 2 expressed in silkworm Bombyx mori exhibits posttranslational biotinylation and phosphorylation (2014), Appl. Microbiol. Biotechnol., 98, 8201-8209 .
[Chuakrut 2003b] Chuakrut, S.; Arai, H.; Ishii, M.; Igarashi, Y. Characterization of a bifunctional archaeal acyl coenzyme A carboxylase (2003), J. Bacteriol., 185, 938-947 .
[Wei 2015] Wei, J.; Tong, L. Crystal structure of the 500-kDa yeast acetyl-CoA carboxylase holoenzyme dimer (2015), Nature, 526, 723-727 .
[Runguphan 2014] Runguphan, W.; Keasling, J. Metabolic engineering of Saccharomyces cerevisiae for production of fatty acid-derived biofuels and chemicals (2014), Metab. Eng., 21, 103-113 .